# TRAP-type transport system permease protein
KEGG ortholog K21393
Symbol: dctQM, siaT

[Pathways]
* Two-component system (map02020)

[Functional classification]
* KEGG Orthology (KO) > Brite Hierarchies > Protein families: signaling and cellular processes > Transporters
* Transporters > Other transporters > Electrochemical potential-driven transporters

[Genes in model organisms]
* Pseudomonas aeruginosa PAO1: PA3781

[Cross-references]
* COG: COG3090 COG4665 COG1593 COG4664
* TC: 2.A.56.1 2.A.56.2 2.A.56.3

[References]
* Kelly DJ and Thomas GH. The tripartite ATP-independent periplasmic (TRAP) transporters of bacteria and archaea. FEMS Microbiol Rev 25:405-24 (2001) doi:10.1111/j.1574-6976.2001.tb00584.x
* Allen S et al. Novel sialic acid transporter of Haemophilus influenzae. Infect Immun 73:5291-300 (2005) doi:10.1128/IAI.73.9.5291-5300.2005
